Methylation

Organism: Homo sapiens
Source: Reactome R-HSA-156581; GO: methylation (GO:0032259)

Methylation is a common but minor pathway of Phase II conjugation compared to glucuronidation or sulfonation. The cofactor used in methylation conjugation is S-adenosylmethionine (SAM). SAM is the second most widely used enzyme substrate after ATP and is involved in a wide range of important biological processes. SAM is sythesized from methionine's reaction with ATP, catalyzed by methionine adenosyltransferase (MAT). There are two genes, MAT1A and MAT2A, which encode for two homologous MAT catalytic subunits, 1 and 2.
During conjugation with nucleophilic substrates, the methyl group attached to the sulfonium ion of SAM is transferred to the substrate forming the conjugate. SAM, having lost the methyl moiety, is converted to S-adenosylhomocysteine (SAH). SAH can be hydrolyzed to form adenosine and homocysteine. Homocysteine can either be converted to glutathione or methylated to form methionine, thus forming the starting point for SAM synthesis and completing the cycle.
Fuctional groups attacked are phenols, catechols, aliphatic and aromatic amines and sulfhydryl-containing groups. The enzymes that catalyze the transfer of the methyl group to these functional groups are the methyltransferases (MT). MTs are small, cytosolic, monomeric enzymes that utilize SAM as a methyl donor. There are many MTs but the best studied ones are named on the basis of their prototypical substrates: COMT (catechol O-methyltransferase), TPMT (thiopurine methyltransferase), TMT (thiol methyltransferase), HNMT (histamine N-methyltransferase) and NNMT (nicotinamide N-methyltransferase). An example of each enzyme mentioned is given. In each case, a typical substrate for the enzyme is shown.
Evidence (PubMed): 10898761, 15130560, 10331075

Parent pathway: Phase II - Conjugation of compounds

Steps, following the curated links (steps without a link are placed after those that make their inputs):

Step 1. CYP1A2 S-demethylates 6MMP
Equation: NADPH + H+ + O2 + 6MMP => CH2O + NADP+ + 6MP + H2O
Location: endoplasmic reticulum lumen
Catalysed by: CYP1A2 [endoplasmic reticulum membrane], monooxygenase activity
At the beginning of this reaction, 1 molecule of 'H+', 1 molecule of '6-Methylmercaptopurine', 1 molecule of 'Oxygen', and 1 molecule of 'NADPH' are present. At the end of this reaction, 1 molecule of 'NADP+', 1 molecule of '6-Mercaptopurine', 1 molecule of 'Formaldehyde', and 1 molecule of 'H2O' are present.
This reaction takes place in the 'smooth endoplasmic reticulum' and is mediated by the 'oxygen binding activity' of 'Cytochrome P450 1A2 '.
Where:
  6MMP = 6-methylthiopurine
  CH2O = formaldehyde
  6MP = purine-6-thiol
Followed by: step 3

Step 2. MAT2B:MAT2A:K+:2Mg2+ transfers Ado from ATP to L-Met
Equation: L-methionine + H2O + ATP => Pi + SAM + PPi
Location: cytosol
Catalysed by: MAT2B:MAT2A:K+:2Mg2+, methionine adenosyltransferase activity (EC 2.5.1.6)
S-adenosylmethionine (AdoMet, SAM) is an essential metabolite in all cells. AdoMet is a precursor in the synthesis of polyamines. Methionine adenosyltransferases (MAT) catalyse the only known AdoMet biosynthetic reaction from methionine (L-Met) and ATP. In mammalian tissues, three different forms of MAT (MAT I, MAT III and MAT II) have been identified that are the product of two different genes (MAT1A and MAT2A). A third gene, MAT2B has been identified and its protein product is known to associate as a regulatory subunit with catalytic MAT2A (LeGros et al. 2000, Halim et al. 1999).
Where:
  L-methionine = L-methionine zwitterion
  SAM = S-adenosyl-L-methionine zwitterion
  MAT2B:MAT2A:K+:2Mg2+ = complex of MAT2B, MAT2A:K+:2Mg2+
  MAT2A:K+:2Mg2+ = complex of MAT2A, 2 Mg2+, K+
Evidence (PubMed): 10644686, 10514445
Followed by: step 3, step 5, step 9, step 4

Step 3. 6-mercaptopurine can be S-methylated
Equation: 6MP + SAM => 6MMP + H+ + SAH
Location: cytosol
Catalysed by: TPMT, thiopurine S-methyltransferase activity (EC 2.1.1.67)
Methylation is the major biotransformation route of thiopurine drugs such as 6-mercaptopurine (6MP), used in the treatment of inflammatory diseases such as rheumatoid arthritis and childhood acute lymphoblastic leukemia. 6MP and its thioguanine nucleotide metabolites are principally inactivated by thiopurine methyltransferase (TPMT)-catalysed S-methylation.
Defects in TPMT can cause thiopurine S methyltransferase deficiency (TPMT deficiency; MIM:610460). Patients with intermediate or no TPMT activity are at risk of toxicity such as myelosuppression after receiving standard doses of thiopurine drugs. Inter individual differences in response to these drugs are largely determined by genetic variation at the TPMT locus. TPMT exhibits an autosomal co dominant phenotype: About one in 300 people in Caucasian, African, African-American, and Asian populations are TPMT deficient. Approximately 6-10% of people in these populations inherit intermediate TPMT activity and are heterozygous at the TPMT locus. The rest are homozygous for the wild type allele and have high levels of TPMT activity. (Remy 1963, Weinshilboum et al. 1999, Couldhard & Hogarth 2005, Al Hadithy et al. 2005, Azimi et al. 2014).
Where:
  SAH = S-adenosyl-L-homocysteine zwitterion
Evidence (PubMed): 15788214, 16267626, 10331075, 24734162, 13981612
Followed by: step 6

Step 4. COMT transfer CH3 from AdoMet to 3,4DHBNZ
Equation: SAM + 3,4DHBNZ => 3H,4MBNZ + SAH
Location: cytosol
Catalysed by: COMT, catechol O-methyltransferase activity (EC 2.1.1.6)
Dihydroxybenzoate is a typical substrate for Catechol O-methyltransferase
Where:
  3,4DHBNZ = 3,4-dihydroxybenzoic acid
  3H,4MBNZ = 3-hydroxy-4-methoxybenzoate
Evidence (PubMed): 8968737
Followed by: step 6

Step 5. TMT transfers CH3 from AdoMet to BME
Equation: BME + SAM => MMETOH + SAH
Location: cytosol
Catalysed by: Thiol S-methyltransferase, thiol S-methyltransferase activity (EC 2.1.1.9)
2-mercaptoethanol is a typical substrate for Thiol S-methyltransferase.
Where:
  BME = mercaptoethanol
  MMETOH = 2-methylthioethanol
Evidence (PubMed): 8093089
Followed by: step 6

Step 6. AHCY:NAD+ tetramer hydrolyses AdoHcy
Equation: H2O + SAH => HCYS + Ade-Rib
Location: cytosol
Catalysed by: AHCY:NAD+ tetramer, adenosylhomocysteinase activity (EC 3.13.2.1)
Adenosylhomocysteinase (AHCY) is a tetrameric, NAD+-bound, cytosolic protein that regulates all adenosylmethionine-(AdoMet) dependent transmethylations by hydrolysing the feedback inhibitor adenosylhomocysteine (AdoHcy) to homocysteine (HCYS) and adenosine (Ade-Rib) (Turner et al. 1998, Yang et al. 2003).
Where:
  HCYS = L-homocysteine zwitterion
  Ade-Rib = adenosine
  AHCY:NAD+ tetramer = complex of 4 AHCY:NAD+
  AHCY:NAD+ = complex of AHCY, NAD
Evidence (PubMed): 9586999, 12590576
Followed by: step 7
Leads on, in another pathway, to: L-homocysteine + L-serine => H2O + L,L-cystathionine (in Cysteine formation from homocysteine); Remethylation of homocysteine via betaine degradation (in Sulfur amino acid metabolism); Excess homocysteine yields homolanthionine and H2S (in Degradation of cysteine and homocysteine); BHMT2 tetramer transfers CH3 group from SMM to LHCYS (in Sulfur amino acid metabolism); Homocysteine is degraded to oxobutanoate and H2S (in Degradation of cysteine and homocysteine)

Step 7. Methionine is reformed
Equation: MTRR:MTR:MeCbl + HCYS => L-methionine + MTRR:MTR:cob(I)alamin
Location: cytosol
Catalysed by: MTRR:MTR:MeCbl, methionine synthase activity (active unit: MTR) (EC 2.1.1.13)
Methionine synthase (MTR) mediates the continuous shuttling of cobalamin (Cbl) between two forms, cob(I)alamin and MeCbl. In this half reaction, the methyl group from MeCbl is transferred to homocysteine (HYCS) to form methionine and regenerate cob(I)alamin (Hall et al. 2000; Leclerc et al. 1996).
Where:
  MTRR:MTR:MeCbl = complex of MTR:Zn2+:MeCbl, MTRR:FMN:FAD
  MTR:Zn2+:MeCbl = complex of MTR, MeCbl, Zn2+
  MeCbl = methylcobalamin
  MTRR:FMN:FAD = complex of FAD(3-), FMN, MTRR
  MTRR:MTR:cob(I)alamin = complex of MTRR:FMN:FAD, MTR:Zn2+:cob(I)alamin
  MTR:Zn2+:cob(I)alamin = complex of B12s, MTR, Zn2+
  B12s = cob(I)alamin(1-)
Evidence (PubMed): 10978155, 8968737
Follows, from another pathway: MTRR reduces cob(II)alamin to meCbl (in Cobalamin (Cbl) metabolism); FPGS-2 transforms 5-methyl-THF to 5-methyl-THFPG (in Metabolism of folate and pterines); MTHFR dimer reduces 5,10-methylene-THFPG to 5-methyl-THFPG (in Metabolism of folate and pterines)
Followed by: step 8
Leads on, in another pathway, to: MTR transfers CH3 group from 5-methyl-THF to cob(I)alamin (in Cobalamin (Cbl) metabolism)

Step 8. MAT1A multimers transfer Ado from ATP to L-Met
Equation: L-methionine + H2O + ATP => Pi + SAM + PPi
Location: cytosol
Catalysed by: MAT1A multimers, methionine adenosyltransferase activity (EC 2.5.1.6)
S-adenosylmethionine (AdoMet, SAM) is an essential metabolite in all cells. AdoMet is a precursor in the synthesis of polyamines. Methionine adenosyltransferases (MAT) catalyse the only known AdoMet biosynthetic reaction from methionine (L-Met) and ATP. In mammalian tissues, three different forms of MAT (MAT I, MAT III and MAT II) have been identified that are the product of two different genes (MAT1A and MAT2A). MAT1A binds 1 K+ and 2 Mg2+ (or Co2+, not shown here) in tetrameric or dimeric form (Corrales et al. 2002, Mato et al. 1997).
Where:
  MAT1A multimers = any of MAT1A:K+:2Mg2+ tetramer, MAT1A:K+:2Mg2+ dimer
  MAT1A:K+:2Mg2+ tetramer = complex of 4 MAT1A:K+:2Mg2+
  MAT1A:K+:2Mg2+ = complex of 2 Mg2+, MAT1A, K+
  MAT1A:K+:2Mg2+ dimer = complex of 2 MAT1A:K+:2Mg2+
Evidence (PubMed): 12163696, 9175157
Follows, from another pathway: Transamination of MOB to methionine (in Methionine salvage pathway); Remethylation of homocysteine via betaine degradation (in Sulfur amino acid metabolism); BHMT2 tetramer transfers CH3 group from SMM to LHCYS (in Sulfur amino acid metabolism)
Followed by: step 3, step 5, step 9, step 4
Leads on, in another pathway, to: SLC25A26 exchanges cytosolic AdoMet for mitochondrial AdoHcy (in Organic cation transport); S-Adenosyl methionine <=> Decarboxylated-Adenosyl methionine + CO2 (in Metabolism of polyamines)

Step 9. Pyridine can be N-methylated
Equation: PY + SAM => MP+ + SAH
Location: cytosol
Catalysed by: NNMT, pyridine N-methyltransferase activity (EC 2.1.1.87)
Pyridine is a typical substrate for Nicotinamide N-methyltransferase (Van Haren et al. 2016).
Where:
  PY = pyridine
  MP+ = N-methylpyridinium
Evidence (PubMed): 27570878
Followed by: step 6

Step 10. AS3MT transfers CH3 from AdoMet to arsenite(3-)
Equation: arsenite(3-) + SAM => methylarsonate + SAH
Location: cytosol
Catalysed by: AS3MT, arsenite methyltransferase activity (EC 2.1.1.137)
Arsenic is a groundwater contaminant and methylation is an important reaction in its biotransformation. The arsenite(3-) salt form can be methylated by arsenite methyltransferase (AS3MT), transfering a methyl group from the high energy donor S-adenosyl-L-methionine (AdoMet) (Wood et al. 2006). Methylarsonite is also a substrate and it is converted into the much less toxic compound dimethylarsinate (cacodylate).
Evidence (PubMed): 16407288

Step 11. GSTO1 dimer reduces methylarsonate to methylarsonite
Equation: 2 GSH + methylarsonate => methylarsonite + GSSG + H2O
Location: cytosol
Catalysed by: GSTO1 dimer, methylarsonate reductase activity (EC 1.20.4.2)
Glutathione S-transferase omega-1 (GSTO1 aka monomethylarsonic acid reductase, MMA(V) reductase) is a bifunctional enzyme that has glutathione S-transferase activity and also takes part in the biotransformation of inorganic arsenic. It mediates the reduction of methylarsonate to methylarsonite (Zakharyan et al. 2001).
Where:
  GSH = glutathionate(1-)
  GSSG = glutathione disulfide(2-)
  GSTO1 dimer = complex of 2 GSTO1
Evidence (PubMed): 11511179

Step 12. AS3MT transfers CH3 from AdoMet to methylarsonite
Equation: methylarsonite + SAM => dimethylarsinate + SAH
Location: cytosol
Catalysed by: AS3MT, arsenite methyltransferase activity (EC 2.1.1.137)
Arsenic is a groundwater contaminant and methylation is an important reaction in its biotransformation. The arsenite(3-) salt form can be methylated by arsenite methyltransferase (AS3MT), transfering a methyl group from the high energy donor S-adenosyl-L-methionine (AdoMet) (Wood et al. 2006). Methylarsonite is also a substrate and it is converted into the much less toxic compound dimethylarsinate (cacodylate).
Evidence (PubMed): 16407288

Step 13. N6AMT1:TRMT112 transfers CH3 group from AdoMet to MMAIII
Equation: MMAIII + SAM => DMAA + SAH
Location: cytosol
Catalysed by: N6AMT1:TRMT112, methyltransferase activity (EC 2.1.1)
Inorganic arsenic (iAs) compounds are human carcinogens. The most toxic arsenic metabolite is monomethylarsonous acid (MMAIII). Arsenic (3+) methyltransferase (AS3MT) is the primary enzyme responsible for methylating MMAIII to the less toxic dimethylarsonic acid (DMAA). A human ortholog of yeast MTQ2, HemK methyltransferase family member 2 (aka N(6)-adenine-specific DNA methyltransferase 1, N6AMT1), is also able to methylate MMAIII using S-adenosyl L-methionine as methyl donor (Ren et al. 2011). N6AMT1 forms a heterodimer with multifunctional methyltransferase subunit TRM112-like protein (TRMT112) (Figaro et al. 2008).
Where:
  MMAIII = methylarsonous acid
  DMAA = dimethylarsinic acid
  N6AMT1:TRMT112 = complex of TRMT112, HemK methyltransferase family member 2 (HEMK2)
Evidence (PubMed): 21193388, 18539146

Members (14): AHCY, AS3MT, COMT, CYP1A2, GSTO1, HEMK2, MAT1A, MAT2A, MAT2B, MTR, MTRR, NNMT, TPMT, TRMT112